Organism: Bos taurus
Type: enzyme
General function: Involved in protein domain specific binding
Specific function: Adapter protein implicated in the regulation of a large spectrum of both general and specialized signaling pathways. Binds to a large number of partners, usually by recognition of a phosphoserine or phosphothreonine motif. Binding generally results in the modulation of the activity of the binding partner. When bound to KRT17, regulates protein synthesis and epithelial cell growth by stimulating Akt/mTOR pathway. May also regulate MDM2 autoubiquitination and degradation and thereby activate p53/TP53 (By similarity).

## Associated metabolites
Phosphoserine; DL-O-Phosphoserine; O-Phosphothreonine

Protein: 14-3-3 protein sigma (gene SFN, UniProt Q0VC36, BMDBP01421)